One subsystem of RECON1, a genome-scale metabolic model of Homo sapiens: 17 reactions and 26 genes.

- Citrate ⇌ Isocitrate in the cytosol. Aconitate hydratase (EC 4.2.1.3), encoded by IREB2 or ACO1.
- Isocitrate + NADP+ → 2-Oxoglutarate + CO2 + NADPH in the cytosol. Isocitrate dehydrogenase (NADP) (EC 1.1.1.42), encoded by IDH1.
- ATP + Citrate + CoA → Acetyl-CoA + ADP + Oxaloacetate + Phosphate in the cytosol. ATP-Citrate lyase (EC 4.1.3.6, 2.3.3.8), encoded by ACLY or ACLY.
- L-Malate + NAD+ ⇌ H+ + NADH + Oxaloacetate in the cytosol. Malate dehydrogenase (EC 1.1.1.37, 1.1.1.299), encoded by MDH1 or MDH1B.
- Citrate → Acetate + Oxaloacetate in the cytosol. Citrate lyase (EC 4.1.3.6), encoded by CLYBL or CLYBL.
- Fumarate + H2O ⇌ L-Malate in the cytosol. Fumarase (EC 4.2.1.2), encoded by FH.
- Isocitrate + NADP+ → 2-Oxoglutarate + CO2 + NADPH in the peroxisome/glyoxysome. Isocitrate dehydrogenase  NADP (EC 1.1.1.42), encoded by IDH1.
- FAD + Succinate ⇌ FADH2 + Fumarate in the mitochondria. Succinate dehydrogenase (EC 1.3.5.1), encoded by SDHA and SDHD and SDHC and SDHB.
- Fumarate + H2O ⇌ L-Malate in the mitochondria. Fumarase  mitochondrial (EC 4.2.1.2), encoded by FH.
- L-Malate + NAD+ ⇌ H+ + NADH + Oxaloacetate in the mitochondria. Malate dehydrogenase  mitochondrial (EC 1.1.1.37, 1.1.1.299), encoded by MDH2.
- Acetyl-CoA + H2O + Oxaloacetate → Citrate + CoA + H+ in the mitochondria. Citrate synthase (EC 2.3.3.16, 2.3.3.1, 2.3.3.3), encoded by CS or CS.
- Citrate ⇌ Isocitrate in the mitochondria. Aconitate hydratase (EC 4.2.1.3), encoded by ACO2.
- Isocitrate + NAD+ → 2-Oxoglutarate + CO2 + NADH in the mitochondria. Isocitrate dehydrogenase  NAD (EC 1.1.1.286, 1.1.1.41), encoded by (IDH3A and IDH3G and IDH3B) or (IDH3G and IDH3A and IDH3B) or (IDH3G and IDH3A and IDH3B) or (IDH3A and IDH3G and IDH3B) or (IDH3B and IDH3G and IDH3A) or (IDH3B and IDH3A and IDH3G).
- 2-Oxoglutarate + CoA + NAD+ → CO2 + NADH + Succinyl-CoA in the mitochondria. 2-oxoglutarate dehydrogenase (EC 1.2.1.52, 2.3.1.61, 1.8.1.4, 1.2.4.2), encoded by ((DLD and PDHX) and OGDH and DLST) or (DLST and (DLD and PDHX) and OGDH).
- CoA + GTP + Succinate ⇌ GDP + Phosphate + Succinyl-CoA in the mitochondria. Succinyl-CoA ligase (GDP-forming) (EC 6.2.1.4), encoded by SUCLG2 and SUCLG1.
- ATP + CoA + Succinate ⇌ ADP + Phosphate + Succinyl-CoA in the mitochondria. Succinate  CoA ligase  ADP forming (EC 6.2.1.5), encoded by SUCLG1 and SUCLA2.
- Isocitrate + NADP+ ⇌ 2-Oxoglutarate + CO2 + NADPH in the mitochondria. Isocitrate dehydrogenase  NADP (EC 1.1.1.42), encoded by IDH2.

Genes: IREB2, ACO1, ACO2, ACLY, DLD, PDHX, OGDH, DLST, CLYBL, CS, FH, IDH3A, IDH3G, IDH3B, IDH1, IDH2, MDH1, MDH1B, MDH2, SDHA, SDHD, SDHC, SDHB, SUCLG2, SUCLG1, SUCLA2

Subsystem: Citric Acid Cycle